# ywpG to ssbB operon

Organism: Bacillus subtilis 168
Source: SubtiWiki

Genes in order:
1. ywpG (BSU_36320): unknown
2. ssbB (BSU_36310): single-strand DNA-binding protein
